Organism: Cereibacter sphaeroides (strain KD131 / KCTC 12085) (Rhodobacter sphaeroides)

Sub-pathway: L-histidine from 5-phospho-alpha-D-ribose 1-diphosphate
Step 2 of 9: Phosphoribosyl-ATP pyrophosphatase, gene hisE (RSKD131_0560), UniProt B9KPC7, EC 3.6.1.31
  1-(5-phospho-beta-D-ribosyl)-ATP + H2O = 1-(5-phospho-beta-D-ribosyl)-5'-AMP + diphosphate + H(+) [RHEA:22828]
  Location: Cytoplasm
  Evidence for the pathway: by sequence model
Step 3 of 9: Phosphoribosyl-AMP cyclohydrolase, gene hisI (RSKD131_0938), UniProt B9KRK6, EC 3.5.4.19
  1-(5-phospho-beta-D-ribosyl)-5'-AMP + H2O = 1-(5-phospho-beta-D-ribosyl)-5-[(5-phospho-beta-D-ribosylamino)methylideneamino]imidazole-4-carboxamide [RHEA:20049]
  Cofactors: Mg(2+), Zn(2+)
  Location: Cytoplasm
  Evidence for the pathway: by sequence model
Step 4 of 9: 1-(5-phosphoribosyl)-5-[(5-phosphoribosylamino)methylideneamino] imidazole-4-carboxamide isomerase, gene hisA (RSKD131_0562), UniProt B9KPC9, EC 5.3.1.16
  1-(5-phospho-beta-D-ribosyl)-5-[(5-phospho-beta-D-ribosylamino)methylideneamino]imidazole-4-carboxamide = 5-[(5-phospho-1-deoxy-D-ribulos-1-ylimino)methylamino]-1-(5-phospho-beta-D-ribosyl)imidazole-4-carboxamide [RHEA:15469]
  Location: Cytoplasm
  Evidence for the pathway: by sequence model
Step 5 of 9: Imidazole glycerol phosphate synthase subunit HisF, gene hisF (RSKD131_0561), UniProt B9KPC8, EC 4.3.2.10
  5-[(5-phospho-1-deoxy-D-ribulos-1-ylimino)methylamino]-1-(5-phospho-beta-D-ribosyl)imidazole-4-carboxamide + L-glutamine = D-erythro-1-(imidazol-4-yl)glycerol 3-phosphate + 5-amino-1-(5-phospho-beta-D-ribosyl)imidazole-4-carboxamide + L-glutamate + H(+) [RHEA:24793]
  Location: Cytoplasm
  Evidence for the pathway: by sequence model
Step 6 of 9: Imidazoleglycerol-phosphate dehydratase, gene hisB (RSKD131_0565), UniProt B9KPD2, EC 4.2.1.19
  D-erythro-1-(imidazol-4-yl)glycerol 3-phosphate = 3-(imidazol-4-yl)-2-oxopropyl phosphate + H2O [RHEA:11040]
  Location: Cytoplasm
  Evidence for the pathway: by sequence model
Step 7 of 9: Histidinol-phosphate aminotransferase, gene hisC (RSKD131_0607), UniProt B9KPH4, EC 2.6.1.9
  L-histidinol phosphate + 2-oxoglutarate = 3-(imidazol-4-yl)-2-oxopropyl phosphate + L-glutamate [RHEA:23744]
  Cofactors: pyridoxal 5'-phosphate
  Evidence for the pathway: by sequence model

Pathway: L-histidine biosynthesis (amino-acid biosynthesis) in Cereibacter sphaeroides (strain KD131 / KCTC 12085) (Rhodobacter sphaeroides).
